Comparative Proteomic Analysis of Aluminum Tolerance in Tibetan Wild and Cultivated Barleys.
Comparative Proteomic Analysis of Aluminum Tolerance in Tibetan Wild and Cultivated Barleys. Huaxin Dai, et al. PLoS One. 2013;8(5):e63428. PMC3653947, F8

Glucose 6-P either proceeds through glycolysis (participated by FBA, TPI, PGM and ENO) or the PPP (participated by TK) to produce pyruvate, which is converted to acetyl-CoA, entering the TCA cycle and producing citrate and malate (participated by Aco3). atp1 belongs to mitochondrial membrane ATP synthase generates ATP from ADP in the presence of a proton gradient across the membrane. Glutamine and other amino acids also feed by the TCA cycle; for example, α-ketoglutarate can converte glutamate, which is converted to glutamine by GS; malate can be converted oxaloacetate, which is coverted to aspartate through AST. Abbreviation: HK, hexokinase; PGI, phosphateisomerase; PFK, phosphofructokinase; BP, bisphoshate; FBA, fructose-bisphosphate aldolase; TPI, triose phosphate isomerase; GAPDH, glyceraldehyde-3-phosphate dehydrogenase; PGK, phosphoglycerate kinase; PGM, phosphoglycerate mutase; ENO, enolase; PK, pyruvate kinase; G6PDH, glyceraladehyde 6-phosphate dehydrogenase; 6-PDL, 6-phosphogluconolactone; GL, gluconolactonase; 6-PG, 6-phosphogluconate; 6-PGDH, 6-phosphogluconate dehydrogenase; PPE, pentose phosphate epimerase; PRI, phosphoriboisomerase; TK, transketolase; TA, transaldolase; PDH, pyruvate dehydrogenase; CoA, coenzyme A; Aco3, aconitate hydratase 3; GS, glutamine synthetase; PEPC, phosphoenolpyruvate carboxylase; MDH, malate dehydrogenase; NADP-ME, NADP-malic enzyme; AST, asparate aminotransferase.
